Lipid Peroxides
Clarias batrachus, Comparative Toxicogenomics Database, MeSH D008054

Effects on cell and tissue processes:
- [Chlorpyrifos results in increased lipid oxidation] which results in increased abundance of Lipid Peroxides, in Liver (PMID 27810534)
- [Monocrotophos results in increased lipid oxidation] which results in increased abundance of Lipid Peroxides, in Liver (PMID 27810534)
